benzoate 4-monooxygenase
Rhea reaction RHEA:18033

Enzyme classification: EC 1.14.14.92, benzoate 4-monooxygenase
Equation: benzoate + reduced [NADPH--hemoprotein reductase] + O2 = 4-hydroxybenzoate + oxidized [NADPH--hemoprotein reductase] + H2O + H(+)
Left side:
- benzoate: CHEBI:16150; formula C7H5O2, charge -1; SMILES O=C([O-])c1ccccc1
- reduced [NADPH--hemoprotein reductase]: GENERIC:11964; reactive part FMNH2 (CHEBI:57618)
- O2 [dioxygen]: CHEBI:15379; formula O2, charge 0; SMILES O=O
Right side:
- 4-hydroxybenzoate: CHEBI:17879; formula C7H5O3, charge -1; SMILES O=C([O-])c1ccc(O)cc1
- oxidized [NADPH--hemoprotein reductase]: GENERIC:11965; reactive part FMN (CHEBI:58210)
- H2O [water]: CHEBI:15377; formula H2O, charge 0; SMILES O
- H(+) [hydron]: CHEBI:15378; formula H, charge 1; SMILES [H+]
Reaction SMILES (left to right): O=C([O-])C1=CC=CC=C1.CC1=C(C)C=C2C(=C1)NC1=C(NC(=O)NC1=O)N2C[C@H](O)[C@H](O)[C@H](O)COP(=O)([O-])[O-].O=O>>O=C([O-])C1=CC=C(O)C=C1.CC1=C(C)C=C2C(=C1)/N=C1/C(=O)[N-]C(=O)N=C1N2C[C@H](O)[C@H](O)[C@H](O)COP(=O)([O-])[O-].[H]O[H].[H+]
Status: approved, chemically balanced.
Gene Ontology function: GO:0018664 benzoate 4-monooxygenase activity
Cross-references: KEGG R01295

Enzymes curated in Swiss-Prot (2 proteins, 2 organisms):
- Aspergillus niger: bphA, Benzoate 4-monooxygenase bphA (P17549; experimental; PMID:11594739)
- Aspergillus niger (strain ATCC MYA-4892 / CBS 513.88 / FGSC A1513): bphA, Benzoate 4-monooxygenase bphA (A2QTW5; experimental; PMID:11594739)

Literature: PMID:11594739
